(Gal)1 (Kdo)2 (Man)1
KEGG glycan G07749

## Properties
Mass: 782.7
Composition: (Gal)1 (Kdo)2 (Man)1

## Cross-references
CCSD
GlyTouCan: G96265BL
JCGGDB: JCGG-STR013438
